Candidate Homo sapiens genes, from OCR of the figure and alias matching: DDC, PAH, TAM, COMT

Caption: Regulatory network of other secondary metabolites in the stems of Dendrobium nobile. Red letters represent up-regulated expression (FDR were < 0.5 and fold change were ≥ 1.5), green letters represent down-regulated expression (FDR were < 0.5 and fold change were ≤ -1.5), blue letters represent both up- and down-regulated expression, and black letters represent no significant change in metabolite accumulation or gene expression. The orange box and letters indicate a pathway. Heatmaps show the level of increase and decrease of enzyme gene expression. Color scale on the top right represented normalized values of FPKM values and six boxes of each enzyme gene represented three biological replicates of DnS1 and DnS2, respectively. TAT, tyrosine aminotransferase; PPDC, phenylpyruvate decarboxylase; TYNA, primary amine oxidase; DDC, l-tryptophan decarboxylase; PAL, phenylalanine ammonialyase; TC2M, trans-cinnamate 2-monooxygenase; CR, 2-coumarate reductase; PAR, phenylalanine racemase; 4CL, 4-coumarate-CoA-ligase; CYP73A, trans-cinnamate 4-monooxygenase; PTAL, phenylalanine/tyrosine ammonia-lyase; HCT, shikimate hydroxycinnamoyltransferase; CYP98A, 5-O-(4-coumaroyl)-D-quinate 3'-monooxygenase; COMT, caffeic acid 3-O-methyltransferase; TAM, tyrosine 2, 3-aminomutase; TAT, tyrosine aminotransferase; HPPR, hydroxyphenylpyruvate reductase; 4HCT, 4-hydroxybenzoyl-CoA thioesterase; PAH, phenylalanine-4-hydroxylase; CHS, chalcone synthase; CHI, chalcone isomerase; FNSI, flavone synthase I.
Paper: Metabolic and transcriptomic analyses elucidate a novel insight into the network for biosynthesis of carbohydrate and secondary metabolites in the stems of a medicinal orchid Dendrobium nobile. Yu-Wen Zhang, et al. Plant Divers. 2023 May;45(3):326-336. PMC10311107, F7
Pathway figure: Metabolic and transcriptomic analyses elucidate a novel insight into the network for biosynthesis of carbohydrate and secondary metabolites in the stems of a medicinal orchid Dendrobium nobile
